A KEGG ortholog group

[Pathways]
* Virion - Orthopoxvirus (map03268)

[Functional classification]
* KEGG Orthology (KO) > Brite Hierarchies > Viral protein families > Viral proteins
* Viral proteins > dsDNA viruses > Poxviridae

Name of this ortholog: Orthopoxvirus protein B5
KEGG ortholog K25942
Symbol: B5R

[References]
* Smith GL et al. Nucleotide sequence of 42 kbp of vaccinia virus strain WR from near the right inverted terminal repeat. J Gen Virol 72 ( Pt 6):1349-76 (1991) PMID:2045793
* Roberts KL et al. Acidic residues in the membrane-proximal stalk region of vaccinia virus protein B5 are required for glycosaminoglycan-mediated disruption of the extracellular enveloped virus outer membrane. J Gen Virol 90:1582-1591 (2009) doi:10.1099/vir.0.009092-0
